1-(3-aminopropyl)-pyrrolinium (cpd24612) in ModelSEED biochemistry

formula C7H16N2, charge 2, mass 127.0; SMILES [NH3+]CCC[N+]1=CCCC1; InChIKey IWGWVCORJJKREY-UHFFFAOYSA-O

MetaCyc CPD-6123

Formed in:
- 1-(3-aminopropyl)-4-aminobutanal <=> H2O + 1-(3-aminopropyl)-pyrrolinium (rxn24158)
Consumed in:
- 1-(3-aminopropyl)-pyrrolinium <=> H+ + 1,5-diazabicyclononane (rxn24159)